Pathway figure: Formononetin induces vasorelaxation in rat thoracic aorta via regulation of the PI3K/PTEN/Akt signaling pathway
Paper: Formononetin induces vasorelaxation in rat thoracic aorta via regulation of the PI3K/PTEN/Akt signaling pathway. Teng Li, et al. Drug Des Devel Ther. 2018;12:3675-3684. PMC6219413, F2
Automatic matches of the figure's words to Homo sapiens gene names (unchecked): FMN1

Caption: Effect of DMSO or cumulative doses of FMN on the relaxation of rat aortas (precontracted by 60 mM KCl), either with or without endothelium (endo) or with (l-NAME).Notes: Representative traces show the vasorelaxation produced by FMN in KCl-precontracted aortic rings (A). Concentration–relaxation curves of FMN in intact or denuded aortic rings (B). Data are expressed as percentage of increasing relaxation level, mean ± SEM, n=4. *P<0.05, **P<0.01 vs control.Abbreviations: DMSO, dimethyl sulfoxide; FMN, formononetin; l-NAME, NG-nitro-l-arginine methyl ester; SEM, standard error of the mean.
